β-CGRP
Type: peptide

Targets:
1. AM1 receptor [CALCRL|RAMP2] (agonist, full agonist; pKi 7.3-7.7; human; PMID 9620797, 11693189)
2. AM2 receptor [CALCRL|RAMP3] (agonist, full agonist; pIC50 7.0-7.5; human; PMID 11693189, 10347248)
3. AMY1 receptor [CALCR|RAMP1] (agonist, full agonist; pEC50 9.2; human; PMID 15692146)
4. AMY1 receptor [CALCR|RAMP1] (agonist; human)
5. AMY3 receptor [CALCR|RAMP3] (agonist, full agonist; pEC50 7.7; human; PMID 15692146)
6. CGRP receptor [CALCRL|RAMP1] (agonist, full agonist; pKi 9.9-11.0; human; PMID 9620797, 11693189)
7. CT receptor [CALCR] (agonist, full agonist; pEC50 7.2; human; PMID 15692146)